Caption: TIA metabolic pathway in Catharanthus roseus. Purple font represents TIA enzymes localized in ECs. Green represents the TIA enzyme localized in PCs. Blue represents TIA enzymes localized in ICs and LCs. D4H, desacetoxyvindoline 4-hydroxylase; DAT, deacetylvindoline 4-Oacetyltransferase; LAMT, loganic acid O-methyltransferase; NMT, 16-methoxy-2,3-dihydro-3-hydroxy-tabersonine N-methyltransferase; SGD, strictosidine β-glucosidase; SLS, secologanin synthase; STR, strictosidine synthase; T16H, tabersonine 16-hydroxylase; TDC, tryptophan decarboxylase; 16OMT, 16-hydroxytabersonine O-methyltransferase.
Paper: Cell-specific localization of alkaloids in Catharanthus roseus stem tissue measured with Imaging MS and Single-cell MS. Kotaro Yamamoto, et al. Proc Natl Acad Sci U S A. 2016 Apr 5;113(14):3891-3896. PMC4833245, F1
Pathway figure: TIA metabolic pathway in Catharanthus roseus
